Possible Homo sapiens genes, matched automatically to the figure's text: SMAD4, BMP4, IFNG, SMAD6, SMAD7, RBX1, SMURF2, SMURF1, CUL1, SI, SMAD2, SMAD3, TGFBI, RHOA, FST, PITX2, NODAL

Caption: Transforming growth factor-beta (TGFβ) signaling pathway with green indicating genes with no change in expression between antral follicle stages, white indicating genes with no detectable expression or absent from the microarray chip, orange indicating genes with an increase in expression and blue indicating genes with a decrease in expression. Those genes with two colors have the granulosa expression on left and theca expression on right side of box.
Paper: Regulation of Granulosa and Theca Cell Transcriptomes During Ovarian Antral Follicle Development. Michael K. Skinner, et al. Mol Reprod Dev. ;75(9):1457-1472. PMC5749411, F5
Pathway figure: Regulation of Granulosa and Theca Cell Transcriptomes During Ovarian Antral Follicle Development.
